# L-Tryptophanamide
KEGG compound C00977

Properties
  Formula: C11H13N3O
  Exact mass: 203.1059
  Mol weight: 203.24

Reactions
  L-Tryptophanamide + H2O <=> L-Tryptophan + Ammonia (R00682, EC 3.5.1.57)

Cross-references
  CAS: 20696-57-5
  PubChem: 4226
  PDB-CCD: LTN[PDBj]
  NIKKAJI: J225.307K
